glycolysis V (Pyrococcus)

Source: MetaCyc pathway diagram

Identifier: P341-PWY

Processes:
1. D-glucopyranose + ADP => AMP + H+ + D-glucopyranose 6-phosphate
   catalysed by: GlkA
2. D-glucopyranose 6-phosphate <=> F6P
   catalysed by: SA-36; FruI; glucose-6-phosphate isomerase; Pgi; PgiA (inhibited by α-D-mannopyranose 6-phosphate, β-D-fructose 1,6-bisphosphate, β-D-fructofuranose 1-phosphate); cytosolic glucose-6-phosphate isomerase [cytoplasm]; Pgi (inhibited by phosphoenolpyruvate, D-gluconate 6-phosphate); plastidic phosphoglucose isomerase [plastid]; Pgi (inhibited by D-gluconate 6-phosphate); PHI [amyloplast] (inhibited by Sr2+ [amyloplast], D-ribulose 5-phosphate [amyloplast], D-gluconate 6-phosphate [amyloplast], D-ribose 5-phosphate [amyloplast], Ni2+ [amyloplast], Cd2+ [amyloplast], Zn2+ [amyloplast], Hg2+ [amyloplast])
3. F6P + ADP => β-D-fructose 1,6-bisphosphate + AMP + H+
   catalysed by: PfkA (needs or is activated by Mn2+, Mg2+, Co2+) (inhibited by sodium chloride, ATP, AMP, potassium chloride)
4. β-D-fructose 1,6-bisphosphate <=> DHAP + D-glyceraldehyde 3-phosphate
   catalysed by: cytosolic fructose-bisphosphate aldolase; 6-deoxy-5-ketofructose 1-phosphate synthase; Fba (needs or is activated by citrate); FbaA; FbaB (needs or is activated by citrate) (inhibited by borohydride); fructose-bisphosphate aldolase; FbaB; cytosolic fructose-1,6-biphosphate aldolase (needs or is activated by D-ribose 5-phosphate) (inhibited by phosphoenolpyruvate, D-gluconate 6-phosphate, L-dehydro-ascorbate); fructose-1,6-phosphate aldolase (inhibited by DHAP); fructose-bisphosphate aldolase A; fructose-1,6-biphosphate aldolase; FbaA (needs or is activated by ammonium, Zn2+, K+) (inhibited by Ni2+, EDTA); chloroplastic fructose-bisphosphate aldolase [chloroplast]; D-fructose 1,6-bisphosphate aldolase; fructose-bisphosphate aldolase B; cytosolic fructose-1,6-bisphosphate aldolase (inhibited by D-ribose 5-phosphate, ADP, ATP, AMP); Fba (inhibited by EDTA); fructose-bisphosphate aldolase C; Fba
5. 2 an oxidized ferredoxin [iron-sulfur] cluster + H2O + D-glyceraldehyde 3-phosphate => 3 H+ + 3-phospho-D-glycerate + 2 a reduced ferredoxin [iron-sulfur] cluster
   catalysed by: Gor
6. 3-phospho-D-glycerate <=> 2-phospho-D-glycerate
   catalysed by: cytosolic cofactor-independent phosphoglycerate mutase; iPGM (needs or is activated by Mg2+); PgmI; Pgm (needs or is activated by Mg2+, Mn2+, Co2+); cytoplasmic 2,3-bisphosphoglycerate-independent phosphoglycerate mutase; 2,3-bisphosphoglycerate-independent phosphoglycerate mutase 1; GpmM; plastidic cofactor-independent phosphoglycerate mutase [plastid]; 2,3-bisphosphoglycerate-independent phosphoglycerate mutase 2; phosphoglycerate mutase
7. 2-phospho-D-glycerate <=> H2O + phosphoenolpyruvate
   catalysed by: Eno; plastidic enolase [chloroplast] (needs or is activated by Mg2+ [chloroplast]) (inhibited by Ni2+ [chloroplast], fluoride [chloroplast], diphosphate [chloroplast], Ca2+ [chloroplast], 2-phosphoglycolate [chloroplast]); LOS2 [cytoplasm]; MBP-1; Eno (needs or is activated by Mg2+, Mn2+) (inhibited by citrate, D-threo-isocitrate); Eno (needs or is activated by Mg2+) (inhibited by acidulated phosphate fluoride, fluoride); enolase; MSE; Hev b9; Eno (needs or is activated by Mg2+) (inhibited by fluoride, phosphate); NSE; Eno (needs or is activated by Mg2+) (inhibited by fluoride); cytosolic enolase (needs or is activated by Mg2+) (inhibited by Ca2+, 2-phosphoglycolate, diphosphate, Ni2+, fluoride)
8. ADP + H+ + phosphoenolpyruvate <=> pyruvate + ATP
   catalysed by: pyruvate kinase R/L; Pyk (needs or is activated by Mg2+, Co2+, phosphoenolpyruvate, Mn2+); Pyk (needs or is activated by β-D-fructose 1,6-bisphosphate, Mg2+); pyruvate kinase; plastidic pyruvate kinase (needs or is activated by K+ [leucoplast], Mg2+ [leucoplast], CMP [leucoplast], GMP [leucoplast], GDP [leucoplast], asp [leucoplast], UDP [leucoplast], trp [leucoplast], 3-phospho-D-glycerate [leucoplast], AMP [leucoplast], phosphate [leucoplast]) (inhibited by Ni2+ [leucoplast], fumarate [leucoplast], ATP [leucoplast], Ca2+ [leucoplast], citrate [leucoplast], oxalate [leucoplast]); Pyk; cytosolic pyruvate kinase (needs or is activated by Mg2+, K+) (inhibited by ATP, β-D-fructose 1,6-bisphosphate, glu); cytosolic pyruvate kinase (needs or is activated by asp, Mg2+, K+) (inhibited by quercetin, glu, rutin, oxalate); CTHBP; PykA (needs or is activated by AMP, D-ribose 5-phosphate, D-glucose 6-phosphate, K+, Mg2+) (inhibited by phosphate); pyruvate kinase (needs or is activated by β-D-fructose 1,6-bisphosphate, glucose-1,6-bisphosphate, cyclic-AMP, Mn2+, Mg2+) (inhibited by ADP, ATP, ala, Ca2+); PykF (needs or is activated by β-D-fructose 1,6-bisphosphate, Ca2+, K+, Mg2+) (inhibited by Ca2+, succinyl-CoA, GTP, ATP); PykF (needs or is activated by Mg2+, Mn2+, K+, β-D-fructose 1,6-bisphosphate, ammonium) (inhibited by phosphate); plastidic pyruvate kinase (pyruvate kinase β subunit, pyruvate kinase α subunit) (needs or is activated by D-gluconate 6-phosphate [plastid], K+ [plastid], Mg2+ [plastid]) (inhibited by 2-oxoglutarate [plastid], oxalate [plastid], citrate [plastid])
9. D-glyceraldehyde 3-phosphate <=> DHAP
   catalysed by: At3g55440 (inhibited by GSSG); TpiA (inhibited by 2-phosphoglycolate); TpiA; Pgk; cytosolic triose phosphate isomerase (inhibited by β-D-glucose 6-phosphate, citrate, chloroacetol-phosphate, succinate, α-D-glucopyranose 1-phosphate, F6P, β-D-fructose 1,6-bisphosphate, 2,3-diphospho-D-glycerate, 2-phospho-D-glycerate, 2-phosphoglycolate, phosphoenolpyruvate, 3-phospho-D-glycerate, ATP); TIM; cpTPI [chloroplast] (inhibited by iodoacetate [chloroplast], copper sulfate [chloroplast], arsenate [chloroplast], p-hydroxymercuribenzoate [chloroplast], 2-phospho-D-glycerate [chloroplast]); cTPI (inhibited by copper sulfate, arsenate, 2-phosphoglycolate, p-hydroxymercuribenzoate, iodoacetate)
